Pathway figure: Regulation of AMPAR trafficking by signaling cascades
Paper: Enhancing AMPA to NMDA throughput as a convergent mechanism for antidepressant action. Jing Du, et al. Drug Discov Today Ther Strateg. 2006 Winter;3(4):519-526. PMC4234070, F2

Caption: Regulation of AMPAR trafficking by signaling cascades. AMPAR trafficking and channel properties are regulated by phosphorylation of C-terminal domain and subsequent alteration of protein–protein interactions. (1) Phosphorylation of GluR1at the PKA site S845 facilitates insertion of GluR1 into the neuronal membrane and is often associated with induction of long-term potentiation. Dephosphorylation of GluR1 by protein phosphatases (e.g. calcineurin and PP1) targets GluR1 to recycling endosomes, where re-phosphorylation by PKA can occur, with subsequent reinsertion into the neuronal membrane. (2) CREB has been shown to be important for AMPAR synthesis at the synapse. (3) In response to stimulation, CaMKII translocates to postsynaptic sites from dendrites and phosphorylates GluR1 at Ser831 to enhance AMPAR single channel conductance, as well as to aid in its delivery to the synapse (reviewed in []). (4) Ras mediates activity-evoked increases in synaptic GluR1 and GluR4 containing AMPARs via a pathway that requires p42/44 MAPK activation (reviewed in []). (5) It was recently shown that GSK-3β mediates NMDAR-induced GluR1/2 internalization (Professor Yu-Tian Wang, pers. commun.). Phosphorylation of Ser880 by PKC on GluR2 causes a switch from receptor retention at the membrane by binding to ABP/GRIP, to receptor internalization by binding to PICK 1 to release the AMPAR from anchoring proteins and initiate receptor internalization (reviewed in []).
